RPS4X: innate immunity interactions
Curated in InnateDB. Organism: Homo sapiens.

- Complex of 13 interactors (physical association). tandem affinity purification, kidney cell line, PMID 19631370
- EED interacts with RPS4X (physical association). anti bait coimmunoprecipitation, epithelial cell, prostate gland, PMID 24457600; affinity chromatography technology, PMID 24457600